Ortholog: phospholipid/cholesterol/gamma-HCH transport system ATP-binding protein
KEGG ortholog K02065
Symbol: mlaF, linL, mkl

Pathways
- ABC transporters (map02010)

Functional classification
- KEGG Orthology (KO) > Brite Hierarchies > Protein families: signaling and cellular processes > Transporters
- Transporters > ABC transporters, prokaryotic type > Saccharide, polyol, and lipid transporters > gamma-Hexachlorocyclohexane transporter
- Transporters > ABC transporters, prokaryotic type > Saccharide, polyol, and lipid transporters > Phospholipid transporter
- Transporters > ABC transporters, prokaryotic type > Saccharide, polyol, and lipid transporters > Mce system transporter

Genes in model organisms
- Escherichia coli K-12 MG1655: mlaF
- Mycobacterium tuberculosis H37Rv: mkl
- Pseudomonas aeruginosa PAO1: PA3212, PA4456
- Synechocystis sp. PCC 6803: sll1001, sll1041

Cross-references
- COG: COG1127
- TC: 3.A.1.27

References
- Malinverni JC and Silhavy TJ. An ABC transport system that maintains lipid asymmetry in the gram-negative outer membrane. Proc Natl Acad Sci U S A 106:8009-14 (2009) doi:10.1073/pnas.0903229106
- Thong S et al. Defining key roles for auxiliary proteins in an ABC transporter that maintains bacterial outer membrane lipid asymmetry. Elife 5:e19042 (2016) doi:10.7554/eLife.19042
